# actin-related protein 9
KEGG ortholog K11768
Symbol: ARP9, SWP59

Functional classification
KEGG Orthology (KO) > Brite Hierarchies > Protein families: genetic information processing > Transcription machinery
KEGG Orthology (KO) > Brite Hierarchies > Protein families: genetic information processing > Chromosome and associated proteins
Transcription machinery > Eukaryotic type > RNA polymerase II system > Coactivators > SWI/SNF complex
Transcription machinery > Eukaryotic type > RNA polymerase II system > Coactivators > RSC complex
Chromosome and associated proteins > Eukaryotic type > Chromatin remodeling factors > RSC complex
Chromosome and associated proteins > Eukaryotic type > Chromatin remodeling factors > SWI/SNF complex

Genes in model organisms
Saccharomyces cerevisiae (budding yeast): ARP9
Schizosaccharomyces pombe (fission yeast): arp9

References
Szerlong H et al. The nuclear actin-related proteins Arp7 and Arp9: a dimeric module that cooperates with architectural proteins for chromatin remodeling. EMBO J 22:3175-87 (2003) doi:10.1093/emboj/cdg296
